Deltorphin B
KEGG compound C18095
Also called: Deltorphin II

Properties:
  Formula: C38H54N8O10
  Exact mass: 782.3963
  Mol weight: 782.883

Pathways:
  Opioid receptor agonists/antagonists (map07224)

Cross-references:
  CAS: 122752-16-3
  PubChem: 96024312
  ChEBI: 81498
  NIKKAJI: J384.384J
